MNXR161297: Phospholipid: diacylglycerol acyltransferase (16:1(9Z)/20:5(5Z,8Z,11Z,14Z,17Z)/16:1(9Z))

Reaction: 1,2-Diacyl-sn-glycerol(16:1(9Z)/20:5(5Z,8Z,11Z,14Z,17Z)) (MNXM1091529) + Phosphatidylcholine(20:5(5Z,8Z,11Z,14Z,17Z)/16:1(9Z)) (MNXM1093795) = 1-20:5(5Z,8Z,11Z,14Z,17Z)-2-lysophosphatidylcholine (MNXM1091654) + Triacylglycerol (16:1(9Z)/20:5(5Z,8Z,11Z,14Z,17Z)/16:1(9Z)) (MNXM1094203)
Not balanced or not checked.
Compounds:
- 1,2-Diacyl-sn-glycerol(16:1(9Z)/20:5(5Z,8Z,11Z,14Z,17Z)) (MNXM1091529; biggM:12dgr1619Z205n3)
- Phosphatidylcholine(20:5(5Z,8Z,11Z,14Z,17Z)/16:1(9Z)) (MNXM1093795; biggM:pc205n31619Z)
- 1-20:5(5Z,8Z,11Z,14Z,17Z)-2-lysophosphatidylcholine (MNXM1091654; biggM:1agpc205)
- Triacylglycerol (16:1(9Z)/20:5(5Z,8Z,11Z,14Z,17Z)/16:1(9Z)) (MNXM1094203; biggM:tag1619Z205n31619Z)

The same reaction in each source database:
- BiGG PLDAGAT_HDE_EPA_HDE_PC_6_c (Phospholipid: diacylglycerol acyltransferase (16:1(9Z)/20:5(5Z,8Z,11Z,14Z,17Z)/16:1(9Z))): 1-20:5(5Z,8Z,11Z,14Z,17Z)-2-lysophosphatidylcholine + Triacylglycerol (16:1(9Z)/20:5(5Z,8Z,11Z,14Z,17Z)/16:1(9Z)) = 1,2-Diacyl-sn-glycerol(16:1(9Z)/20:5(5Z,8Z,11Z,14Z,17Z)) + Phosphatidylcholine(20:5(5Z,8Z,11Z,14Z,17Z)/16:1(9Z))
